sesquiterpenes biosynthetic gene cluster (FunBGCs FBGC00443)

Organism: Metarhizium brunneum ARSEF 3297
Core enzymes: TC (Class1)

Genes, in cluster order
- MbrBTPSL2 (MBR_09977; XP_014540027.1; 342 aa, +): terpene synthase MbrBTPSL2

References: PMID 31239482, doi:10.1038/s41598-019-45532-1